Human-GEM: Phosphatidylinositol phosphate metabolism
Organism: Homo sapiens
20 reactions and 21 genes.

reaction | equation | compartment | EC | gene rule | PMID
MAR01399: H8 Mannosyltransferase, Endoplasmic Reticulum | dolichyl-phosphate-D-mannose + gpi heparan sulfate -> dolichyl-phosphate + H+ + Mannosyl-3-(Phosphoethanolaminyl-Mannosyl)-Glucosaminyl-Acylphosphatidylinositol (M4A) | endoplasmic reticulum | 2.4.1.- | PIGZ | 15208306
MAR01400: H8 Mannosyltransferase, Endoplasmic Reticulum | dolichyl-phosphate-D-mannose + gpi heparan sulfate -> dolichyl-phosphate + H+ + Mannosyl-3-(Phosphoethanolaminyl-Mannosyl)-Glucosaminyl-Acylphosphatidylinositol (M4A)) | endoplasmic reticulum | 2.4.1.- | PIGZ | 15208306
MAR01511: M4A Transamidase, Endoplasmic Reticulum | glycophosphatidylinositol-(GPI)-anchored-protein-precursor + Mannosyl-3-(Phosphoethanolaminyl-Mannosyl)-Glucosaminyl-Acylphosphatidylinositol (M4A)) -> gpi_sig + Mannosyl-3-(Phosphoethanolaminyl-Mannosyl)-Glucosaminyl-Acylphosphatidylinositol-Protein (M4A) | endoplasmic reticulum | 1.4.3.14 | PIGS and PIGU and PIGK and GPAA1 | 10727241, 11483512, 12802054, 15208306, 9356492, 9468317
MAR01513: M4B Phosphoethanolaminyl Transferase, Endoplasmic Reticulum | mem2emgacpail heparan sulfate + PE-LD pool -> 1,2-diacylglycerol-LD-PE pool + Mannosyl-3-(Phosphoethanolaminyl-Mannosyl)-Glucosaminyl-Acylphosphatidylinositol (M4A)) | endoplasmic reticulum | - | PIGF and PIGG | 15208306, 15632136
MAR02782: Phosphatidylinositol-3,4-Bisphosphate 4-Phosphatase | H2O + phosphatidylinositol-4,5-bisphosphate <-> 1-phosphatidyl-1D-myo-inositol-5-phosphate + Pi | nucleus | 3.1.3.66 | - | 11756679, 7556092, 7567999, 9295334, 9356448
MAR02784: Phosphatidylinositol-3,4,5-Trisphosphate 3-Phosphatase | 1-phosphatidyl-1D-myo-inositol-5-phosphate + H2O -> PI pool + Pi | nucleus | 3.1.3.67 | - | 7556092, 9367831
MAR03313: Phosphatidylinositol 3-Kinase | 1-phosphatidyl-1D-myo-inositol-5-phosphate + ATP -> ADP + H+ + phosphatidylinositol-3,5-bisphosphate | nucleus | 2.7.1.137 | (PIK3C2A and PIK3C2B) or PIK3C2G | 10358929, 11493657, 9043658, 9211928
MAR03300: 1-Phosphatidylinositol 4-Kinase | 1-phosphatidyl-1D-myo-inositol-5-phosphate + ATP -> ADP + H+ + phosphatidylinositol-4,5-bisphosphate | Golgi apparatus | 2.7.1.67 | PI4KB or PI4KA | 10358929, 11493657, 7961848, 9211928
MAR03308: Phosphatidylinositol 3-Kinase | 1-phosphatidyl-1D-myo-inositol-5-phosphate + ATP -> ADP + H+ + phosphatidylinositol-4,5-bisphosphate | endoplasmic reticulum | 2.7.1.137 | PI4KB or PI4KA | 10358929, 11493657, 9043658, 9211928
MAR03318: 1-Phosphatidylinositol-4-Phosphate 5-Kinase | 1-phosphatidyl-1D-myo-inositol-3-phosphate + ATP -> ADP + H+ + phosphatidylinositol-3,5-bisphosphate | Golgi apparatus | 2.7.1.68 | PIP5K1B or PIP5K1A or PIP5K1C | 10231032, 10358929, 11493657, 9211928
MAR02997: 1-Phosphatidylinositol-4-Phosphate 5-Kinase | ATP + phosphatidylinositol-3,5-bisphosphate -> ADP + H+ + phosphatidylinositol-3,4,5-trisphosphate | Golgi apparatus | 2.7.1.68 | PIP5K1B or PIP5K1A or PIP5K1C | 10231032, 10358929, 11493657, 9211928
MAR03324: 1-Phosphatidylinositol-4-Phosphate 5-Kinase | 1-phosphatidyl-1D-myo-inositol-3-phosphate + ATP -> ADP + H+ + phosphatidylinositol-3,5-bisphosphate | nucleus | 2.7.1.68 | - | 10231032, 10358929, 11493657, 9211928
MAR03325: 1-Phosphatidylinositol-4-Phosphate 5-Kinase | 1-phosphatidyl-1D-myo-inositol-3-phosphate + ATP -> ADP + H+ + phosphatidylinositol-3,5-bisphosphate | endoplasmic reticulum | 2.7.1.68 | PIP4K2A or PIP4K2C or PIP4K2B | 10231032, 10358929, 11493657, 9211928
MAR03004: 1-Phosphatidylinositol-4-Phosphate 5-Kinase | ATP + phosphatidylinositol-3,5-bisphosphate -> ADP + H+ + phosphatidylinositol-3,4,5-trisphosphate | endoplasmic reticulum | 2.7.1.68 | PIP4K2A or PIP4K2C or PIP4K2B | 10231032, 10358929, 11493657, 9211928
MAR03776: Phosphatidylinositol-3,4,5-Trisphosphate 3-Phosphatase | H2O + phosphatidylinositol-3,4,5-trisphosphate <-> phosphatidylinositol-3,5-bisphosphate + Pi | endoplasmic reticulum | 3.1.3.67 | TPTE2 | 7556092
MAR03779: Phospholipase D | H2O + PI pool -> H+ + inositol + phosphatidate-LD-PI pool | cytosol | 3.1.4.4 | PLD2 | 3135804
MAR03781: Phospholipase D | H2O + PI pool -> H+ + inositol + phosphatidate-LD-PI pool | Golgi apparatus | 3.1.4.4 | PLD1 | 3135804
MAR03786: Phospholipase D | H2O + PI pool -> H+ + inositol + phosphatidate-LD-PI pool | endoplasmic reticulum | 3.1.4.4 | PLD1 | 3135804
MAR02781: Phosphatidylinositol-3,4-Bisphosphate 4-Phosphatase | H2O + phosphatidylinositol-4,5-bisphosphate <-> 1-phosphatidyl-1D-myo-inositol-5-phosphate + Pi | mitochondria | 3.1.3.66 | - | 11756679, 7556092, 7567999, 9295334, 9356448
MAR03303: 1-Phosphatidylinositol 4-Kinase | 1-phosphatidyl-1D-myo-inositol-5-phosphate + ATP -> ADP + H+ + phosphatidylinositol-4,5-bisphosphate | mitochondria | 2.7.1.67 | PI4KB or PI4KA | 10358929, 11493657, 7961848, 9211928